D-glycero-D-manno-heptose 7-phosphate biosynthesis in Buchnera aphidicola subsp. Acyrthosiphon pisum (strain Tuc7)

Class: Carbohydrate biosynthesis

Sub-pathway: D-glycero-alpha-D-manno-heptose 7-phosphate and D-glycero-beta-D-manno-heptose 7-phosphate from sedoheptulose 7-phosphate
Step 1 of 1: Phosphoheptose isomerase, gene gmhA (BUAPTUC7_247), UniProt B8D7E7, EC 5.3.1.28
  2 D-sedoheptulose 7-phosphate = D-glycero-alpha-D-manno-heptose 7-phosphate + D-glycero-beta-D-manno-heptose 7-phosphate [RHEA:27489]
  Cofactors: Zn(2+)
  Location: Cytoplasm
  Evidence for the pathway: by sequence model
